heterodisulfide (cpd15887) in ModelSEED biochemistry

formula C13H22NO10PS3, charge -4, mass 479.0

BiGG hsfd

Formed in:
- Methyl CoM + HTP <=> Methane + heterodisulfide (rxn10569)
Consumed in:
- heterodisulfide [inside] + methanophenazine (reduced) [inside] <=> 2.22045e-16 H+ [inside] + 2.22045e-16 H+ [outside] + CoM [inside] + HTP [inside] + methanophenazine (oxidized) [inside] (rxn10557)